Relations of Homo sapiens SMIM7 in Comparative Toxicogenomics Database, through Pathway Commons
Pathway Commons computed the links between genes from records about chemicals. Many just mean that two genes share a chemical or a treatment in the cited papers.

SMIM7 has its expression controlled by INS [PMID 28628672]; NOG [PMID 27188386].
SMIM7 has its state changed by ABCB1 [PMID 25728017, 28903495]; ALAD [PMID 16341691, 19515364, 20510440, 28903495, 30025905, 30081045]; ALDH2 [PMID 28212632, 28903495]; AQP7 [PMID 11972053, 32406909]; AQP9 [PMID 11972053, 19341753, 32406909]; AS3MT [PMID 28537708, 32406909]; BACH1 [PMID 28903495, 36096218]; CTSL [PMID 23968587, 32406909]; GCLM [PMID 25728017, 28903495]; GSTO1 [PMID 16930657, 32406909]; GSTT1 [PMID 25728017, 28903495]; HECTD4 [PMID 28212632, 28903495]; MT2A [PMID 22005883, 28903495]; MYL2 [PMID 28212632, 28903495]; PNP [PMID 12928150, 19248796, 32406909]; SLC11A2 [PMID 25483413, 28903495]; SLC4A7 [PMID 17687451, 28903495]; SLCO1B1 [PMID 16479312, 32406909]; STIM1 [PMID 24953315, 28903495]; TRPC1 [PMID 24953315, 28903495]; VDR [PMID 19515364, 20692022, 23433214, 28903495].
SMIM7 is affected by 2,2',4,4'-Tetrabromodiphenyl ether [PMID 19095052]; 3-isobutyl-1-methyl-7H-xanthine [PMID 28628672]; 4,4'-sulfonyldiphenol [PMID 28628672]; Lactic Acid [PMID 30851411]; N,N,N',N'-tetrakis(2-pyridylmethyl)ethylenediamine [PMID 12756304]; Resveratrol [PMID 23557933]; acrolein [PMID 32699268]; alpha-pinene [PMID 32699268]; arsenite(3-) [PMID 32406909]; bisphenol A [PMID 28628672]; dexamethasone [PMID 28628672]; dicrotophos [PMID 28302478]; disodium selenite [PMID 18175754]; dorsomorphin [PMID 27188386]; doxorubicin [PMID 29803840]; formaldehyde [PMID 23649840]; hydrogen peroxide [PMID 18951874]; indometacin [PMID 28628672]; lead(0) [PMID 28903495]; methyl methanesulfonate [PMID 23649840]; methylarsonous acid [PMID 24625837]; ozone [PMID 32699268]; paracetamol [PMID 21420995]; pinostrobin [PMID 37164308]; sodium arsenite [PMID 29319823].
SMIM7 is affected by temozolomide [PMID 31758290]; tert-butyl hydroperoxide [PMID 15336504]; theophylline [PMID 18951874]; valproic acid [PMID 23179753, 25192806, 25979313, 26272509, 27188386, 28001369]; volatile organic compound [PMID 32699268].
SMIM7 is in a complex with G3BP1.